gluconic acid
Danio rerio, Comparative Toxicogenomics Database, MeSH C030691

Effects on cell and tissue processes:
- [[Cadmium co-treated with [Polypropylenes results in increased abundance of Microplastics]] affects metabolic process] which results in decreased abundance of gluconic acid, in Intestines (PMID 39288879)
- [[Cadmium co-treated with [Polyvinyl Chloride results in increased abundance of Microplastics]] affects metabolic process] which results in decreased abundance of gluconic acid, in Intestines (PMID 39288879)
- [[Polypropylenes results in increased abundance of Microplastics] which affects metabolic process] which results in decreased abundance of gluconic acid, in Intestines (PMID 39288879)
- [[Polyvinyl Chloride results in increased abundance of Microplastics] which affects metabolic process] which results in decreased abundance of gluconic acid, in Intestines (PMID 39288879)
